iMsOB3b (BioModels BIOMD0000001081): Reactions with no subsystem (part 2 of 5)
Organism: an unnamed organism
823 reactions and 583 genes.

reaction | equation | compartment | EC | gene rule | PMID
UDP 3 O  3 hydroxymyristoyl glucosamine N acetyltransferase | 3R 3 hydroxytetradecanoyl acyl carrier protein + UDP 3 O 3 hydroxymyristoyl glucosamine ⇌ acyl carrier protein + H + UDP 2 3 bis 3 hydroxymyristoyl glucosamine | cytoplasm | 2.3.1.191 | CQW49_RS00470 | -
malonyl CoA  acyl carrier protein  transacylase | acyl carrier protein + malonyl_CoA ⇌ CoA + malonyl acyl carrier protein | cytoplasm | 2.3.1.-, 2.3.1.0, 2.3.1.39 | CQW49_RS11965 or CQW49_RS17725 | -
3 oxoacyl  acyl carrier protein  synthase  n 10 0 | H + malonyl acyl carrier protein + octanoyl acyl carrier protein → 3 oxodecanoyl acyl carrier protein + acyl carrier protein + CO2 | cytoplasm | 2.3.1.86 | CQW49_RS03740 or CQW49_RS17745 or CQW49_RS09335 | -
3 oxoacyl  acyl carrier protein  reductase  n 10 0 | 3 oxodecanoyl acyl carrier protein + H + NADPH ⇌ 3R 3 hydroxydecanoyl acyl carrier protein + NADP | cytoplasm | 1.1.1.100, 2.3.1.-, 2.3.1.85 | CQW49_RS16175 or CQW49_RS17735 | -
B hydroxydecanoyl thioester dehydrase | 3R 3 hydroxydecanoyl acyl carrier protein ⇌ H2O + trans dec 2 enoyl acyl carrier protein | cytoplasm | 2.3.1.-, 2.3.1.85, 2.3.1.86 | CQW49_RS00475 or CQW49_RS09330 | -
trans 2 decenoyl ACP isomerase | trans dec 2 enoyl acyl carrier protein ⇌ cis dec 3 enoyl acyl carrier protein | cytoplasm | - | CQW49_RS09330 | -
3 oxoacyl  acyl carrier protein  synthase  n 12 1 | cis dec 3 enoyl acyl carrier protein + H + malonyl acyl carrier protein → 3 oxo cis dodec 5 enoyl acyl carrier protein + acyl carrier protein + CO2 | cytoplasm | 2.3.1.41 | CQW49_RS03740 or CQW49_RS17745 or CQW49_RS09335 | -
3 oxoacyl  acyl carrier protein  reductase  n 12 1 | 3 oxo cis dodec 5 enoyl acyl carrier protein + H + NADPH ⇌ 3R 3 hydroxy cis dodec 5 enoyl acyl carrier protein + NADP | cytoplasm | 1.1.1.100 | CQW49_RS16175 or CQW49_RS17735 | -
3 hydroxyacyl  acyl carrier protein  dehydratase  n 12 1 | 3R 3 hydroxy cis dodec 5 enoyl acyl carrier protein ⇌ H2O + trans 3 cis 5 dodecenoyl acyl carrier protein | cytoplasm | 4.2.1.61 | CQW49_RS00475 | -
enoyl  acyl carrier protein  reductase  n 12 1 | H + NADPH + trans 3 cis 5 dodecenoyl acyl carrier protein → cis dodec 5 enoyl acyl carrier protein + NADP | cytoplasm | 1.3.1.10 | CQW49_RS09340 or CQW49_RS16880 | -
3 oxoacyl  acyl carrier protein  synthase  n 14 1 | cis dodec 5 enoyl acyl carrier protein + H + malonyl acyl carrier protein → 3 oxo cis tetradec 7 enoyl acyl carrier protein + acyl carrier protein + CO2 | cytoplasm | 2.3.1.41 | CQW49_RS03740 or CQW49_RS17745 or CQW49_RS09335 | -
3 oxoacyl  acyl carrier protein  reductase  n 14 1 | 3 oxo cis tetradec 7 enoyl acyl carrier protein + H + NADPH ⇌ 3R 3 hydroxy cis tetradec 7 enoyl acyl carrier protein + NADP | cytoplasm | 1.1.1.100 | CQW49_RS16175 or CQW49_RS17735 | -
3 hydroxyacyl  acyl carrier protein  dehydratase  n 14 1 | 3R 3 hydroxy cis tetradec 7 enoyl acyl carrier protein ⇌ H2O + trans 3 cis 7 tetradecenoyl acyl carrier protein | cytoplasm | 4.2.1.61 | CQW49_RS00475 | -
enoyl  acyl carrier protein  reductase  n 14 1 | H + NADPH + trans 3 cis 7 tetradecenoyl acyl carrier protein → NADP + cis tetradec 7 enoyl acyl carrier protein | cytoplasm | 1.3.1.10 | CQW49_RS09340 or CQW49_RS16880 | -
3 oxoacyl  acyl carrier protein  synthase  n 16 1 | H + malonyl acyl carrier protein + cis tetradec 7 enoyl acyl carrier protein → 3 oxo cis hexadec 9 enoyl acyl carrier protein + acyl carrier protein + CO2 | cytoplasm | 2.3.1.41 | CQW49_RS03740 or CQW49_RS17745 or CQW49_RS09335 | -
3 oxoacyl  acyl carrier protein  reductase  n 16 1 | 3 oxo cis hexadec 9 enoyl acyl carrier protein + H + NADPH ⇌ 3R 3 hydroxy cis hexadec 9 enoyl acyl carrier protein + NADP | cytoplasm | 1.1.1.100 | CQW49_RS16175 or CQW49_RS17735 | -
3 hydroxyacyl  acyl carrier protein  dehydratase  n 16 1 | 3R 3 hydroxy cis hexadec 9 enoyl acyl carrier protein ⇌ H2O + trans 3 cis 9 hexadecenoyl acyl carrier protein | cytoplasm | 4.2.1.61 | CQW49_RS00475 | -
enoyl  acyl carrier protein  reductase  n 16 1 | H + NADPH + trans 3 cis 9 hexadecenoyl acyl carrier protein → hexadec 9 enoyl acyl carrier protein + NADP | cytoplasm | 1.3.1.10 | CQW49_RS09340 or CQW49_RS16880 | -
acyl phosphate synthase  n 16 1 | hexadec 9 enoyl acyl carrier protein + phosphate → acyl carrier protein + hexadec 9 enoyl phosphate | cytoplasm | - | CQW49_RS03735 | -
glycerol 3 phosphate synthetase  n 16 1 | sn glycerol 3 phosphate + hexadec 9 enoyl phosphate → 1 hexadec 9 enoyl sn glycerol 3 phosphate + phosphate | cytoplasm | - | CQW49_RS01070 | -
lysophosphatidic acid acyltransferase  n 16 1 | 1 hexadec 9 enoyl sn glycerol 3 phosphate + hexadec 9 enoyl acyl carrier protein → acyl carrier protein + 1 2 dihexadec 9 enoyl sn glycerol 3 phosphate | cytoplasm | 2.3.1.51 | CQW49_RS01985 or CQW49_RS09975 | -
CDP diacylglycerol synthetase  n 16 1 | CTP + H + 1 2 dihexadec 9 enoyl sn glycerol 3 phosphate → CDP 1 2 dihexadec 9 enoyl glycerol + diphosphate | cytoplasm | 2.7.7.41 | CQW49_RS00450 | -
phosphatidylglycerophosphate synthetase  n 16 1 | CDP 1 2 dihexadec 9 enoyl glycerol + sn glycerol 3 phosphate ⇌ CMP + H + phosphatidylglycerolphosphate dihexadec 9 enoyl | cytoplasm | 2.7.8.5 | CQW49_RS03705 | -
phosphatidylglycerophosphatase  n 16 1 | H2O + phosphatidylglycerolphosphate dihexadec 9 enoyl ⇌ phosphatidylglycerol dihexadec 9 enoyl + phosphate | cytoplasm | 3.1.3.27 | - | -
Cardiolipin synthase (n-16:1) | CDP 1 2 dihexadec 9 enoyl glycerol + phosphatidylglycerol dihexadec 9 enoyl ⇌ cardiolipin dihexadec 9 enoyl + CMP | cytoplasm | - | CQW49_02865 | -
phosphatidylserine synthase  n 16 1 | CDP 1 2 dihexadec 9 enoyl glycerol + L_serine ⇌ CMP + H + phosphatidyl L serine dihexadec 9 enoyl | cytoplasm | 2.7.8.8 | CQW49_RS03340 | -
phosphatidylserine decarboxylase  n 16 1 | H + phosphatidyl L serine dihexadec 9 enoyl → CO2 + phosphatidylethanolamine dihexadec 9 enoyl | cytoplasm | 4.1.1.65 | CQW49_RS03335 | -
phosphatidylethanolamine N methyltransferase  n 16 1 | S adenosyl L methionine + phosphatidylethanolamine dihexadec 9 enoyl ⇌ S adenosyl L homocysteine + H + phosphatidyl N methylethanolamine dihexadec 9 enoyl | cytoplasm | - | CQW49_RS06915 or CQW49_RS20625 | -
precorrin 5  C1  methyltransferase | S adenosyl L methionine + H2O + precorrin_5 ⇌ acetate + S adenosyl L homocysteine + H + precorrin_6A | cytoplasm | - | CQW49_RS09650 | -
cysteine synthase | O acetyl L serine + H2S ⇌ acetate + L_cysteine + H | cytoplasm | - | (CQW49_RS00250 and CQW49_RS10365) or CQW49_RS00920 or CQW49_RS10365 | -
acetate kinase | acetate + ATP → acetylphosphate + ADP | cytoplasm | 2.7.2.1, 2.7.2.15 | CQW49_RS15800 | -
phosphate acetyltransferase 1 | acetyl_CoA + phosphate ⇌ acetylphosphate + CoA | cytoplasm | 2.3.1.8 | CQW49_RS15805 | -
D fructose 6 phosphate phosphoketolase | D fructose 6 phosphate + phosphate ⇌ acetylphosphate + D erythrose 4 phosphate + H2O | cytoplasm | - | META1_3806 or META1_0387 | -
erythrose 4 phosphate dehydrogenase | D erythrose 4 phosphate + H2O + NAD ⇌ erythronate 4 phosphate + 2 H + NADH | cytoplasm | 1.2.1.72 | - | -
erythronate 4 phosphate dehydrogenase | erythronate 4 phosphate + NAD ⇌ H + NADH + 2 oxo 3 hydroxy 4 phosphobutanoate | cytoplasm | 1.1.1.290 | - | -
transaldolase | D glyceraldehyde 3 phosphate + sedoheptulose 7 phosphate ⇌ D erythrose 4 phosphate + D fructose 6 phosphate | cytoplasm | 2.2.1.2 | META1_1862 or META1_4950 | -
L glutamine D fructose 6 phosphate aminotransferase | D fructose 6 phosphate + L_glutamine → D glucosamine 6 phosphate + L_glutamate | cytoplasm | - | CQW49_RS17260 or CQW49_RS06615 | -
phosphoglucosamine mutase | D glucosamine 1 phosphate ⇌ D glucosamine 6 phosphate | cytoplasm | 5.4.2.10 | CQW49_RS20465 | -
glutamate N acetyltransferase | N acetyl L ornithine + L_glutamate → N acetyl L glutamate + L_ornithine | cytoplasm | 2.3.1.35 | CQW49_RS12750 | -
ornithine decarboxylase | H + L_ornithine → CO2 + putrescine | cytoplasm | 4.1.1.17 | CQW49_06695 | -
spermidine synthase | S adenosylmethioninamine + putrescine ⇌ S methyl 5 thioadenosine + H + spermidine | cytoplasm | 2.5.1.16 | CQW49_RS11840 | -
homospermidine synthase 1 | putrescine + spermidine → 1 3 diaminopropane + sym_homospermidine | cytoplasm | - | CQW49_RS06010 | -
spermidine acetyltransferase | acetyl_CoA + spermidine ⇌ N_acetylspermidine + CoA + H | cytoplasm | 2.3.1.57 | CQW49_RS06925 | -
homospermidine synthase 2 | 2 putrescine → sym_homospermidine + NH3 | cytoplasm | 2.5.1.44 | CQW49_RS06010 | -
ornithine carbamoyltransferase | carbamoyl_phosphate + L_ornithine ⇌ L_citrulline + H + phosphate | cytoplasm | 2.1.3.3 | CQW49_RS13090 | -
argininosuccinate synthase | L_aspartate + ATP + L_citrulline → AMP + L arginino succinate + H + diphosphate | cytoplasm | - | CQW49_RS15660 | -
argininosuccinate lyase | L arginino succinate ⇌ L_arginine + fumarate | cytoplasm | 4.3.2.1 | CQW49_RS11985 | -
arginyl tRNA synthetase | L_arginine + ATP + tRNA Arg → AMP + L arginyl tRNA Arg + diphosphate | cytoplasm | 6.1.1.19 | CQW49_RS06220 | -
glycine amidinotransferase | L_arginine + glycine → guanidinoacetate + L_ornithine | cytoplasm | 2.1.4.1 | CQW49_RS05085 | -
succinate dehydrogenase | UQ + succinate ⇌ fumarate + UQH2 | cytoplasm | - | (CQW49_10805 or CQW49_RS22985) and CQW49_RS10840 and (CQW49_RS10855 or CQW49_22875) and CQW49_RS10830 | -
fumarate hydratase | fumarate + H2O ⇌ S malate | cytoplasm | 4.2.1.2 | CQW49_RS13280 | -
malate dehydrogenase  decarboxylating | S malate + NAD → CO2 + NADH + pyruvate | cytoplasm | - | CQW49_RS10940 | -
1 deoxy D xylulose 5 phosphate synthase | D glyceraldehyde 3 phosphate + H + pyruvate → CO2 + 1 deoxy D xylulose 5 phosphate | cytoplasm | 2.2.1.7 | CQW49_RS09240 | -
1 deoxy D xylulose 5 phosphate reductoisomerase | 1 deoxy D xylulose 5 phosphate + H + NADPH ⇌ 2 C methyl D erythritol 4 phosphate + NADP | cytoplasm | 1.1.1.267 | CQW49_RS00455 | -
4 diphosphocytidyl 2C  methyl D erythritol synthase | 2 C methyl D erythritol 4 phosphate + CTP + H ⇌ 4 cytidine 5 diphospho 2 C methyl D erythritol + diphosphate | cytoplasm | 2.7.7.60 | CQW49_RS01680 | -
4 diphosphocytidyl 2 C methyl D erythritol kinase | 4 cytidine 5 diphospho 2 C methyl D erythritol + ATP → 2 phospho 4 cytidine 5 diphospho 2 C methyl D erythritol + ADP + H | cytoplasm | 2.7.1.148 | CQW49_RS19185 | -
2C methyl D erythritol 2 4 cyclodiphosphate synthase | 2 phospho 4 cytidine 5 diphospho 2 C methyl D erythritol ⇌ 2 C methyl D erythritol 2 4 cyclodiphosphate + CMP | cytoplasm | 4.6.1.12 | CQW49_RS01680 | -
1 hydroxy 2 methyl 2  E  butenyl 4 diphosphate synthase | 2 C methyl D erythritol 2 4 cyclodiphosphate + 2 reduced_ferredoxin + H → 2 oxidized_ferredoxin + 1 hydroxy 2 methyl 2 E butenyl 4 diphosphate + H2O | cytoplasm | - | CQW49_RS12340 | -
NADPH ferredoxin oxidoreductase 1 | 2 oxidized_ferredoxin + NADPH ⇌ 2 reduced_ferredoxin + H + NADP | cytoplasm | - | META1_2334 | -
photosystem I cyclic | 2 reduced_ferredoxin + 2 H + UQ → 2 oxidized_ferredoxin + UQH2 | cytoplasm | - | - | -
ETF dehydrogenase | UQ + reduced_ETF ⇌ oxidized_ETF + UQH2 | cytoplasm | - | CQW49_RS05985 or (CQW49_RS20305 and CQW49_RS20300) | -
Nitrate reductase (Ubiquinol-8) | NO3 + UQH2 → H2O + NO2 + UQ | cytoplasm | - | MCA0590 or CQW49_17890 | -
Nitrite Reductase (NADH) | 5 H + 3 NADH + NO2 → 2 H2O + 3 NAD + NH3 | cytoplasm | 1.7.1.15, 1.7.1.4 | MCA0591 or MCA0592 | -
NADPH Quinone Reductase (Ubiquinone-8) | H + NADPH + UQ → NADP + UQH2 | cytoplasm | - | WP_003610174_1 or WP_003613775_1 | -
QRr | H + NADPH + UQ → NADP + UQH2 | cytoplasm | - | WP_024750039_1 | -
Nitrogenase | 16 ATP + 4 reduced_ferredoxin + 16 H2O + dinitrogen → 16 ADP + 4 oxidized_ferredoxin + H2 + 14 H + 2 NH3 + 16 phosphate | cytoplasm | - | CQW49_08720 and CQW49_08725 | -
1 hydroxy 2 methyl 2  E  butenyl 4 diphosphate reductase 1 | 1 hydroxy 2 methyl 2 E butenyl 4 diphosphate + H + NADPH → dimethylallyl_diphosphate + H2O + NADP | cytoplasm | - | CQW49_RS17580 | -
geranyl diphosphate synthase | dimethylallyl_diphosphate + isopentenyl_diphosphate → geranyl_diphosphate + diphosphate | cytoplasm | 2.5.1.1 | CQW49_RS16555 | -
farnesyl diphosphate synthase | geranyl_diphosphate + isopentenyl_diphosphate → all trans farnesyl diphosphate + diphosphate | cytoplasm | 2.5.1.10 | CQW49_RS16555 | -
geranylgeranyl pyrophosphate synthase | all trans farnesyl diphosphate + isopentenyl_diphosphate → all trans geranyl geranyl diphosphate + diphosphate | cytoplasm | 2.5.1.29 | CQW49_RS18880 | -
phytoene synthase 1 | 2 all trans geranyl geranyl diphosphate → diphosphate + prephytoene_diphosphate | cytoplasm | - | CQW49_RS11775 or CQW49_RS03035 | -
phytoene synthase 2 | prephytoene_diphosphate → phytoene + diphosphate | cytoplasm | - | CQW49_RS11775 or CQW49_RS03035 | -
phytoene dehydrogenase 1 | O2 + phytoene + reduced electron acceptor → 2 H2O + oxidized electron acceptor + phytofluene | cytoplasm | - | META1_3219 or META1_3670 | -
pyridine nucleotide disulphide oxidoreductase | H + NADH + oxidized electron acceptor → NAD + reduced electron acceptor | cytoplasm | - | CQW49_14855 | -
methoxyneurosporene dehydrogenase 3 | oxidized electron acceptor + rhodovibrin ⇌ hydroxyspirilloxanthin + reduced electron acceptor | cytoplasm | - | META1_2923 | -
hydroxyneurosporene methyltransferase 6 | S adenosyl L methionine + hydroxyspirilloxanthin → S adenosyl L homocysteine + H + spirilloxanthin | cytoplasm | - | CQW49_RS13370 | -
precorrin 2 C 20  methyltransferase | S adenosyl L methionine + precorrin_2 ⇌ S adenosyl L homocysteine + H + precorrin_3A | cytoplasm | 2.1.1.130 | META1_1325 | -
phosphatidylethanolamine N methyltransferase  n 16 0 | S adenosyl L methionine + phosphatidylethanolamine dihexadecanoyl ⇌ S adenosyl L homocysteine + H + phosphatidyl N methylethanolamine dihexadecanoyl | cytoplasm | - | CQW49_RS06915 or CQW49_RS20625 | -
precorrin 3B synthase | 2 H + NADH + O2 + precorrin_3A ⇌ H2O + NAD + precorrin_3B | cytoplasm | - | META1_1327 | -
methoxyneurosporene dehydrogenase 2 | oxidized electron acceptor + rhodopin ⇌ 3 4 dehydrorhodopin + reduced electron acceptor | cytoplasm | - | META1_2923 | -
hydroxyneurosporene methyltransferase 5 | S adenosyl L methionine + 3 4 dehydrorhodopin → S adenosyl L homocysteine + anhydrorhodovibrin + H | cytoplasm | - | CQW49_RS13370 | -
hydroxyneurosporene synthase 2 | anhydrorhodovibrin + H2O → rhodovibrin | cytoplasm | - | META1_2922 | -
zeta carotene desaturase 2 | neurosporene + O2 + reduced electron acceptor → 2 H2O + oxidized electron acceptor + trans_lycopene | cytoplasm | - | META1_3670 | -
L sorbosone dehydrogenase | H2O + oxidized electron acceptor + L sorbosone 2 6 lactone → 2 keto L gulonate + H + reduced electron acceptor | cytoplasm | - | CQW49_RS09465 | -
zeta carotene desaturase 1 | O2 + reduced electron acceptor + zeta_carotene → 2 H2O + neurosporene + oxidized electron acceptor | cytoplasm | - | META1_3670 | -
phytoene dehydrogenase 2 | O2 + phytofluene + reduced electron acceptor → 2 H2O + oxidized electron acceptor + zeta_carotene | cytoplasm | - | META1_3219 or META1_3670 | -
hydroxyneurosporene synthase 1 | H2O + trans_lycopene → rhodopin | cytoplasm | - | META1_2922 | -
hydroxyneurosporene methyltransferase 3 | S adenosyl L methionine + rhodopin → S adenosyl L homocysteine + 3 4 dihydroanhydrorhodovibrin + H | cytoplasm | - | CQW49_RS13370 | -
R geranylgeranyltranstransferase | all trans geranyl geranyl diphosphate + isopentenyl_diphosphate → geranylfarnesyl_diphosphate + diphosphate | cytoplasm | 2.5.1.81 | CQW49_RS18880 | -
octaprenyl diphosphate synthase 2 | isopentenyl_diphosphate + geranylfarnesyl_diphosphate → all trans hexaprenyl diphosphate + diphosphate | cytoplasm | 2.5.1.- | CQW49_RS18880 | -
octaprenyl diphosphate synthase 3 | all trans hexaprenyl diphosphate + isopentenyl_diphosphate → all trans heptaprenyl diphosphate + diphosphate | cytoplasm | 2.5.1.- | CQW49_RS18880 | -
octaprenyl diphosphate synthase 4 | all trans heptaprenyl diphosphate + isopentenyl_diphosphate → all trans octaprenyl diphosphate + diphosphate | cytoplasm | - | CQW49_RS18880 | -
4 hydroxybenzoate octaprenyltransferase | 4_hydroxybenzoate + all trans octaprenyl diphosphate → 3 octaprenyl 4 hydroxybenzoate + diphosphate | cytoplasm | 2.5.1.39 | CQW49_RS17635 | -
3 octaprenyl 4 hydroxybenzoate carboxy lyase | 3 octaprenyl 4 hydroxybenzoate + H → 2_octaprenylphenol + CO2 | cytoplasm | 4.1.1.98 | - | -
2 octaprenylphenol hydroxylase | 2_octaprenylphenol + 2 H + O2 → 2 octaprenyl 6 hydroxyphenol + H2O | cytoplasm | - | CQW49_RS18485 | -
2 octaprenyl 6 hydroxyphenol methylase | 2 octaprenyl 6 hydroxyphenol + S adenosyl L methionine → 2 octaprenyl 6 methoxyphenol + S adenosyl L homocysteine + H | cytoplasm | 2.1.1.222 | CQW49_RS02240 | -
2 octaprenyl 6 methoxyphenol hydroxylase | 2 octaprenyl 6 methoxyphenol + 2 H + O2 → 2 octaprenyl 6 methoxy 1 4 benzoquinol + H2O | cytoplasm | - | CQW49_RS20515 | -
2 octaprenyl 6 methoxy 1 4 benzoquinone methylase | 2 octaprenyl 6 methoxy 1 4 benzoquinol + S adenosyl L methionine → 2 octaprenyl 3 methyl 6 methoxy 1 4 benzoquinol + S adenosyl L homocysteine + H | cytoplasm | 2.1.1.201 | CQW49_RS18490 | -
2 octaprenyl 3 methyl 6 methoxy 1 4 benzoquinone hydroxylase | 2 octaprenyl 3 methyl 6 methoxy 1 4 benzoquinol + 2 H + O2 → 3 demethylubiquinol 8 + H2O | cytoplasm | - | - | -
3 demethylubiquinone 8 3 O methyltransferase | S adenosyl L methionine + 3 demethylubiquinol 8 → S adenosyl L homocysteine + H + UQH2 | cytoplasm | - | CQW49_RS02240 | -
heme O synthase | all trans farnesyl diphosphate + H2O + protoheme_IX ⇌ heme_o + diphosphate | cytoplasm | 2.5.1.- | CQW49_RS10060 | -
undecaprenyl diphosphate synthase 1 | all trans farnesyl diphosphate + isopentenyl_diphosphate → diphosphate + 2 cis 6 trans 10 trans geranylgeranyl diphosphate | cytoplasm | 2.5.1.- | CQW49_RS00445 | -
undecaprenyl diphosphate synthase 2 | isopentenyl_diphosphate + 2 cis 6 trans 10 trans geranylgeranyl diphosphate → di trans poly cis pentaprenyl diphosphate + diphosphate | cytoplasm | - | CQW49_RS00445 | -
undecaprenyl diphosphate synthase 3 | di trans poly cis pentaprenyl diphosphate + isopentenyl_diphosphate → di trans poly cis hexaprenyl diphosphate + diphosphate | cytoplasm | - | CQW49_RS00445 | -
undecaprenyl diphosphate synthase 4 | di trans poly cis hexaprenyl diphosphate + isopentenyl_diphosphate → di trans poly cis heptaprenyl diphosphate + diphosphate | cytoplasm | - | CQW49_RS00445 | -
undecaprenyl diphosphate synthase 5 | di trans poly cis heptaprenyl diphosphate + isopentenyl_diphosphate → di trans poly cis octaprenyl diphosphate + diphosphate | cytoplasm | - | CQW49_RS00445 | -
undecaprenyl diphosphate synthase 6 | di trans poly cis octaprenyl diphosphate + isopentenyl_diphosphate → di trans poly cis nonaprenyldiphosphate + diphosphate | cytoplasm | - | CQW49_RS00445 | -
undecaprenyl diphosphate synthase 7 | di trans poly cis nonaprenyldiphosphate + isopentenyl_diphosphate → di trans poly cis decaprenyldiphosphate + diphosphate | cytoplasm | - | CQW49_RS00445 | -
undecaprenyl diphosphate synthase 8 | di trans poly cis decaprenyldiphosphate + isopentenyl_diphosphate → di trans poly cis undecaprenyl diphosphate + diphosphate | cytoplasm | - | CQW49_RS00445 | -
undecaprenyl pyrophosphate phosphatase | di trans poly cis undecaprenyl diphosphate + H2O → H + phosphate + di trans poly cis undecaprenyl phosphate | cytoplasm | - | CQW49_RS04295 | -
phospho N acetylmuramoyl pentapeptide transferase 1 | di trans poly cis undecaprenyl phosphate + UDP N acetylmuramoyl L alanyl D glutamyl meso 2 6 diaminopimelyl D alanyl D alanine ⇌ N acetylmuramoyl L alanyl D glutamyl meso 2 6 diaminopimelyl D alanyl D alanine diphosphoundecaprenol + UMP | cytoplasm | 2.7.8.13 | CQW49_RS11245 | -
UDP N acetylglucosamine  N acetylmuramyl  pentapeptide  pyrophosphoryl undecaprenol N acetylglucosamine transferase 2 | UDP N acetyl D glucosamine + N acetylmuramoyl L alanyl D glutamyl meso 2 6 diaminopimelyl D alanyl D alanine diphosphoundecaprenol ⇌ H + N acetylmuramoyl L alanyl D glutamyl meso 2 6 diaminopimelyl D alanyl D alanine diphosphoundecaprenyl N acetylglucosamine + UDP | cytoplasm | 2.4.1.227 | CQW49_RS11260 | -
peptidoglycan glycosyltransferase | H + N acetylmuramoyl L alanyl D glutamyl meso 2 6 diaminopimelyl D alanyl D alanine diphosphoundecaprenyl N acetylglucosamine → diphosphoundecaprenyl GlcNAc MurNAc pentapeptide + di trans poly cis undecaprenyl diphosphate | cytoplasm | - | META1_2497 | -
uridylate kinase | ATP + UMP → ADP + UDP | cytoplasm | 2.7.4.14, 2.7.4.22, 2.7.4.4 | CQW49_RS03825 | -
phospho N acetylmuramoyl pentapeptide transferase 2 | UDP N acetylmuramoyl L alanyl D glutamyl L lysyl D alanyl D alanine + di trans poly cis undecaprenyl phosphate ⇌ N acetylmuramoyl L alanyl D glutamyl L lysyl D alanyl D alanine diphosphoundecaprenol + UMP | cytoplasm | 2.7.8.13 | CQW49_RS11245 | -
1 hydroxy 2 methyl 2  E  butenyl 4 diphosphate reductase 2 | 1 hydroxy 2 methyl 2 E butenyl 4 diphosphate + H + NADPH → H2O + isopentenyl_diphosphate + NADP | cytoplasm | - | CQW49_RS17580 | -
S lactate dehydrogenase | S lactate + NAD ⇌ H + NADH + pyruvate | cytoplasm | 1.1.1.27 | - | -
pyruvate dehydrogenase | CoA + NAD + pyruvate → accoab + CO2 + NADH | cytoplasm | 1.2.1, 1.2.1.51, 1.2.4.1 | CQW49_RS01945 and CQW49_RS01950 and CQW49_RS01955 and CQW49_RS06870 and CQW49_06730 and CQW49_06735 | -
Acetyl-CoA synthesis from 2 pathways | 2 accoaa + accoab → 3 acetyl_CoA | cytoplasm | - | - | -
3 ketoacyl CoA thiolase  n 14 1 | 3 oxo cis tetradec 7 enoyl CoA + CoA ⇌ acetyl_CoA + cis dodec 5 enoyl CoA | cytoplasm | - | CQW49_RS15530 and CQW49_RS15535 | -
3 ketoacyl CoA thiolase  n 12 1 | 3 oxo cis dodec 5 enoyl CoA + CoA ⇌ acetyl_CoA + cis dec 3 enoyl CoA | cytoplasm | - | CQW49_RS15530 and CQW49_RS15535 | -
3 ketoacyl CoA thiolase  n 18 1 | 3 oxo cis octadec 11 enoyl CoA + CoA ⇌ acetyl_CoA + hexadec 9 enoyl CoA | cytoplasm | - | CQW49_RS15530 and CQW49_RS15535 | -
3 ketoacyl CoA thiolase  n 16 1 | 3 oxo cis hexadec 9 enoyl CoA + CoA ⇌ acetyl_CoA + cis tetradec 7 enoyl CoA | cytoplasm | - | CQW49_RS15530 and CQW49_RS15535 | -
serine acetyltransferase | acetyl_CoA + L_serine ⇌ O acetyl L serine + CoA | cytoplasm | 2.3.1.30 | CQW49_RS00250 or CQW49_08660 or (CQW49_RS00250 and CQW49_RS10365) | -
2 isopropylmalate synthase | 3 methyl 2 oxobutanoate + acetyl_CoA + H2O → 2S 2 isopropylmalate + CoA + H | cytoplasm | - | CQW49_RS13165 | -
3 isopropylmalate isomerase | 2S 2 isopropylmalate + H2O ⇌ 3_isopropylmalate | cytoplasm | 4.2.1.33 | CQW49_RS06810 or (CQW49_RS16020 and CQW49_RS13325) | -
3 isopropylmalate dehydrogenase | 3_isopropylmalate + NAD ⇌ 2 isopropyl 3 oxosuccinate + H + NADH | cytoplasm | - | CQW49_RS18985 | -
2 isopropyl 3 oxosuccinate decarboxylase | 2 isopropyl 3 oxosuccinate + H → 4 methyl 2 oxopentanoate + CO2 | cytoplasm | 1.1.1.85 | SP0001 | -
glucosamine 1 phosphate acetyltransferase | acetyl_CoA + D glucosamine 1 phosphate → N acetyl glucosamine 1 phosphate + CoA + H | cytoplasm | 2.3.1.157, 2.3.1.4 | CQW49_RS09145 | -
N acetylglucosamine 1 phosphate uridyltransferase | N acetyl glucosamine 1 phosphate + H + UTP → diphosphate + UDP N acetyl D glucosamine | cytoplasm | 2.7.7.23 | CQW49_RS09145 | -
UDP N acetylglucosamine  N acetylmuramyl  pentapeptide  pyrophosphoryl undecaprenol N acetylglucosamine transferase 1 | N acetylmuramoyl pentapeptide diphosphoundecaprenol + UDP N acetyl D glucosamine → N acetylglucosamine N acetylmuramyl pentapeptide pyrophosphoryl undecaprenol + UDP | cytoplasm | - | - | -
Biomass flux   N acetyl D glucosamine | H2O + UDP N acetyl D glucosamine → N acetyl D glucosamine + H + UDP | cytoplasm | - | - | -
beta N acetyl glucosaminidase | GlcNAc 1 6 anhMurNAc + H2O ⇌ N acetyl D glucosamine + 1 6 anhydro N acetylmuramate | cytoplasm | - | CQW49_RS06210 | -
UDP N acetylglucosamine 1 carboxyvinyltransferase | phosphoenolpyruvate + UDP N acetyl D glucosamine ⇌ phosphate + UDP N acetyl 3 O 1 carboxyvinyl D glucosamine | cytoplasm | 2.5.1.7 | CQW49_RS09380 | -
UDP N acetylenolpyruvoylglucosamine reductase | H + NADPH + UDP N acetyl 3 O 1 carboxyvinyl D glucosamine → NADP + UDP N acetylmuramate | cytoplasm | 1.3.1.98 | CQW49_RS11270 | -
UDP N acetylmuramate alanine ligase | L_alanine + ATP + UDP N acetylmuramate → ADP + H + phosphate + UDP N acetylmuramoyl L alanine | cytoplasm | 6.3.2.8 | CQW49_RS11265 | -
UDP N acetylmuramoylalanine  D glutamate ligase | ATP + D_glutamate + UDP N acetylmuramoyl L alanine → ADP + H + phosphate + UDP N acetylmuramoyl L alanyl D glutamate | cytoplasm | 6.3.2.9 | CQW49_RS11250 | -
UDP N acetylmuramoylalanyl D glutamate 2 6 diaminopimelate ligase | meso_diaminoheptanedioate + ATP + UDP N acetylmuramoyl L alanyl D glutamate → ADP + H + phosphate + UDP N acetylmuramoyl L alanyl D glutamyl meso 2 6 diaminopimelate | cytoplasm | 6.3.2.13 | CQW49_RS11235 | -
UDP N acetylmuramoylalanyl D glutamyl 2 6 diaminopimelate D alanyl D alanine ligase | D alanyl D alanine + ATP + UDP N acetylmuramoyl L alanyl D glutamyl meso 2 6 diaminopimelate → ADP + H + phosphate + UDP N acetylmuramoyl L alanyl D glutamyl meso 2 6 diaminopimelyl D alanyl D alanine | cytoplasm | 6.3.2.10 | CQW49_RS11240 | -
citrate synthase | acetyl_CoA + H2O + oxaloacetate ⇌ citrate + CoA + H | cytoplasm | 2.3.3.1, 2.3.3.16, 2.3.3.3 | CQW49_RS04760 | -
aconitate hydratase | citrate ⇌ threo D isocitrate | cytoplasm | 4.2.1.3 | CQW49_RS13170 | -
isocitrate dehydrogenase | threo D isocitrate + NADP → 2_oxoglutarate + CO2 + NADPH | cytoplasm | 1.1.1.42 | CQW49_RS01455 | -
acetyl CoA carboxylase | acetyl_CoA + ATP + HCO3 → ADP + H + malonyl_CoA + phosphate | cytoplasm | - | CQW49_RS05025 and CQW49_RS05020 and CQW49_RS15460 and CQW49_RS04285 | -
biotin biosynthesis hypothetical reaction | ADP + 2 malonyl_CoA + phosphate ⇌ ATP + CoA + 2 H + HCO3 + 6 carboxyhexanoyl CoA | cytoplasm | - | SP0001 | -
carbamoyl phosphate synthetase | 2 ATP + L_glutamine + H2O + HCO3 → 2 ADP + carbamoyl_phosphate + L_glutamate + 2 H + phosphate | cytoplasm | 6.3.5.5 | CQW49_RS11990 and CQW49_RS10620 | -
aspartate carbamoyltransferase | L_aspartate + carbamoyl_phosphate ⇌ N carbamoyl L aspartate + H + phosphate | cytoplasm | - | CQW49_RS10355 | -
dihydroorotase | N carbamoyl L aspartate + H ⇌ dihydroorotate + H2O | cytoplasm | 3.5.2.3 | CQW49_RS20570 or CQW49_RS02150 | -
dihydroorotate dehydrogenase | dihydroorotate + O2 ⇌ H2O2 + orotate | cytoplasm | - | CQW49_RS09305 | -
orotate phosphoribosyltransferase | orotate + 5 phosphoribosyl 1 pyrophosphate ⇌ orotidine 5 phosphate + diphosphate | cytoplasm | 2.4.2.10 | CQW49_16180 | -